A compound

## Properties
  Formula: C12H7Cl2NO3
  Exact mass: 282.9803
  Mol weight: 284.0949

## Classification
  Endocrine disrupting compounds > Pesticides and herbicides > Others
  Pesticides > Obsolete pesticides > Herbicides > Diphenyl ether herbicides

Name of this compound: Nitrofen
KEGG compound C11065

## Cross-references
  CAS: 1836-75-5
  PubChem: 13247
  ChEBI: 7590
  NIKKAJI: J31.991K
